The potential mechanisms underlying combined BET and CDK4/6 inhibition
CDK4/6 and BET inhibitors synergistically suppress pancreatic tumor growth and epithelial-to-mesenchymal transition by regulating the GSK3β-mediated Wnt/β-catenin pathway. Jiangning Gu, et al. Cancer Drug Resist. 2025;8(NA). PMC12539222, F12

Schematic illustration of the potential mechanisms underlying combined BET and CDK4/6 inhibition. Palbociclib (PD-0332991), a CDK4/6 inhibitor, regulates GSK3β phosphorylation and activates the Wnt/β-catenin pathway, thereby promoting EMT through the TGFβ/Smad signaling pathway. This process is inhibited by the BET inhibitor JQ1. The combination of PD-0332991 and JQ1 may suppress pancreatic tumor cell growth, migration, invasion, and EMT. BET: Bromodomain and extra-terminal; CDK4/6: cyclin-dependent kinases 4 and 6; EMT: epithelial-to-mesenchymal transition

Candidate Homo sapiens genes, from OCR of the figure and alias matching: CDK4, SMAD3, VIM, CTNNB1
Candidate Mus musculus genes, from OCR of the figure and alias matching: Cdk4, Smad3, Vim, Ctnnb1
